EGFR/PI3K/AKT/mTOR signaling pathway
Targeting EGFR/PI3K/AKT/mTOR Signaling in Hepatocellular Carcinoma. Jieun Bang, et al. Pharmaceutics. 2023 Aug;15(8). PMC10458925, F1

Schematic illustration of EGFR/PI3K/AKT/mTOR signaling pathway. Receptor dimerization induces the phosphorylation of tyrosine residues at the c-terminal cytoplasmic domain of EGFR. PI3K binds to phosphorylated tyrosine residues on EGFR and converts phosphatidylinositol-4,5-disphosphate (PIP2) in the plasma membrane into phosphatidylinositol-3,4,5-trisphosphate (PIP3), leading to the recruitment and subsequent phosphorylation of AKT by PDK1 and mTORC2. Phosphorylated AKT, in turn, leads to the activation of mTORC1 by regulating the activity of RHEB. Active mTOR induces the phosphorylation and activation of S6K1 and 4EBP1

Automatic matches of the figure's words to Homo sapiens gene names (unchecked): EGFR, DEPTOR, RHEB, PTEN, PDK1, TSC1, TSC2
